Reaction: 2 Acetyl-CoA <-> Coenzyme A + Acetoacetyl-CoA (SABIO-RK)

Arabidopsis thaliana: acetyl-CoA C-acetyltransferase (EC 2.3.1.9), PED1 (Q56WD9). Source: Requirement for 3-ketoacyl-CoA thiolase-2 in peroxisome development, fatty acid beta-oxidation and breakdown of triacylglycerol in lipid bodies of Arabidopsis seedlings (PMID 11696182).
  Coenzyme A + Acetoacetyl-CoA => Acetyl-CoA; rate law Michaelis-Menten; recombinant; concentration(Acetoacetyl-CoA) 0 to 0.0006 M, Vmax 8.333e-05 ± 3.983e-06 mol s^-1 g^-1, Km(Acetoacetyl-CoA) 7.75e-05 ± 1.05e-05 M
  Acetoacetyl-CoA + Coenzyme A => Acetyl-CoA; tissue seedling; rate law Michaelis-Menten; Km(Acetoacetyl-CoA) 3.95e-05 ± 7.4e-06 M, Vmax 9.133e-07 ± 4.667e-08 mol s^-1 g^-1, concentration(Acetoacetyl-CoA) 0 to 0.0006 M
Candida tropicalis: acetyl-CoA C-acyltransferase (EC 2.3.1.16), P33290. Source: Peroxisomal acetoacetyl-CoA thiolase and 3-ketoacyl-CoA thiolase from an n-alkane-utilizing yeast, Candida tropicalis: purification and characterization (PMID 2575092).
  Acetoacetyl-CoA + Coenzyme A => Acetyl-CoA; pH 8.3, 30 °C; concentration(unknown compound) 1.383e-07 katal l^-1, Km(Acetoacetyl-CoA) 9.3e-05 M, concentration(Acetoacetyl-CoA) 2.5e-06 to 6e-05 M, Vmax 7.5e-05 mol s^-1 g^-1
Candida tropicalis: acetyl-CoA C-acetyltransferase (EC 2.3.1.9), PACTA (Q12598). Source: Peroxisomal acetoacetyl-CoA thiolase and 3-ketoacyl-CoA thiolase from an n-alkane-utilizing yeast, Candida tropicalis: purification and characterization (PMID 2575092).
  Coenzyme A + Acetoacetyl-CoA => Acetyl-CoA; pH 8.3, 30 °C; concentration(Coenzyme A) 0.0001 M, concentration(unknown compound) 1.383e-07 katal l^-1, concentration(Acetoacetyl-CoA) 2.5e-06 to 6e-05 M, Km(Acetoacetyl-CoA) 2.5e-05 M, Vmax 0.00105 mol s^-1 g^-1
Clostridium acetobutylicum: acetyl-CoA C-acetyltransferase (EC 2.3.1.9), thlA (P45359). Source: Thiolase from Clostridium acetobutylicum ATCC 824 and Its Role in the Synthesis of Acids and Solvents (PMID 16347774).
  Acetoacetyl-CoA + Coenzyme A => Acetyl-CoA; rate law Ping Pong Bi Bi; pH 8, 30 °C; concentration(Coenzyme A) 0 to 1.75e-05 M, Km(Acetoacetyl-CoA) 3.2e-05 M, Vmax 0.0036 katal g^-1, concentration(unknown compound) 1.8e-05 mg/ml, concentration(Acetoacetyl-CoA) 0 to 2.56e-05 M, Km(Coenzyme A) 4.7e-06 M
  Acetyl-CoA => Acetoacetyl-CoA + Coenzyme A; rate law Michaelis-Menten; pH 7.4, 30 °C; Km(Acetyl-CoA) 0.00027 M, concentration(unknown compound) 0.000125 mg/ml, concentration(Acetyl-CoA) 0 to 0.001 M
Enterococcus faecalis: acetyl-CoA C-acetyltransferase (EC 2.3.1.9), EF_1364 (Q835L3), mvaE (Q9FD70). Source: Enterococcus faecalis acetoacetyl-coenzyme A thiolase/3-hydroxy-3-methylglutaryl-coenzyme A reductase, a dual-function protein of isopentenyl diphosphate biosynthesis (PMID 11914342).
  Coenzyme A + Acetoacetyl-CoA => Acetyl-CoA; rate law Ping Pong; recombinant; pH 9.5, 37 °C; Km(Coenzyme A) 1e-05 M, Km(Acetoacetyl-CoA) 8.8e-05 M, Vmax 0.02083 katal g^-1
  Acetyl-CoA => Coenzyme A + Acetoacetyl-CoA; rate law Competitive product inhibition; recombinant; pH 10.5, 37 °C; concentration(Coenzyme A) 0 to 0.06 M, concentration(Acetyl-CoA) 0.0005 to 0.002 M, Ki(Coenzyme A) 0.00012 M
Enterococcus faecalis: acetyl-CoA C-acetyltransferase (EC 2.3.1.9), mvaE (Q9FD70), EF_1364 (Q835L3). Source: Enterococcus faecalis acetoacetyl-coenzyme A thiolase/3-hydroxy-3-methylglutaryl-coenzyme A reductase, a dual-function protein of isopentenyl diphosphate biosynthesis (PMID 11914342).
  Acetyl-CoA => Coenzyme A + Acetoacetyl-CoA; rate law Ping Pong; recombinant; pH 10.5, 37 °C; concentration(Acetyl-CoA) 0.001 M, Vmax 0.001417 katal g^-1, Km(Acetyl-CoA) 0.0006 M
Escherichia coli: acetyl-CoA C-acyltransferase (EC 2.3.1.16), fadB (P21177), fadA (P21151), fadB (P21177). Source: Association of both enoyl coenzyme A hydratase and 3-hydroxyacyl coenzyme A epimerase with an active site in the amino-terminal domain of the multifunctional fatty acid oxidation protein from Escherichia coli (PMID 8454629).
  Acetoacetyl-CoA + Coenzyme A => Acetyl-CoA; rate law Ping Pong; recombinant; pH 8.1, 25 °C; Km(Coenzyme A) 0.000102 M, Km(Acetoacetyl-CoA) 9.6e-05 M, kcat 104 s^-1
  Coenzyme A + Acetoacetyl-CoA => Acetyl-CoA
Helianthus annuus: acetyl-CoA C-acyltransferase (EC 2.3.1.16).
  Acetoacetyl-CoA + Coenzyme A => Acetyl-CoA; recombinant; pH 8.9; concentration(Coenzyme A) 0.00024 M, kcat/Km(Acetoacetyl-CoA) 9.8e+05 M^-1 s^-1, Km(Acetoacetyl-CoA) 2.7e-05 M
Helianthus annuus: acetyl-CoA C-acetyltransferase (EC 2.3.1.9). Source: Glyoxysomal acetoacetyl-CoA thiolase and 3-oxoacyl-CoA thiolase from sunflower cotyledons (PMID 11925043).
  Coenzyme A + Acetoacetyl-CoA => Acetyl-CoA; tissue cotyledon; recombinant; pH 8.9; kcat/Km(Acetoacetyl-CoA) 3.28e+06 M^-1 s^-1, concentration(Coenzyme A) 0.00024 M, Km(Acetoacetyl-CoA) 1.1e-05 M
Homo sapiens: acetyl-CoA C-acetyltransferase (EC 2.3.1.9), ACAT1 (P24752). Source: Crystallographic and kinetic studies of human mitochondrial acetoacetyl-CoA thiolase: the importance of potassium and chloride ions for its structure and function (PMID 17371050).
  Coenzyme A + Acetoacetyl-CoA => Acetyl-CoA; tissue liver; activated by KCl; recombinant; pH 8.1, 25 °C; concentration(Acetoacetyl-CoA) 5e-07 to 3e-05 M, concentration(unknown compound) 0.000333 mg/ml, concentration(KCl) 0.04 M, kcat 21 ± 1 s^-1, Km(Acetoacetyl-CoA) 4e-06 ± 6e-07 M, concentration(Coenzyme A) 6e-05 M
  Acetoacetyl-CoA + Coenzyme A => Acetyl-CoA; tissue liver; activated by KCl; recombinant; pH 8.1, 25 °C; concentration(Coenzyme A) 2e-05 to 0.0009 M, concentration(Acetoacetyl-CoA) 1e-05 M, concentration(KCl) 0.04 M, concentration(unknown compound) 0.000333 mg/ml, kcat 18 ± 2 s^-1, Km(Coenzyme A) 2e-05 ± 2e-06 M
  Coenzyme A + Acetoacetyl-CoA => Acetyl-CoA; tissue liver; activated by NaCl; recombinant; pH 8.1, 25 °C; concentration(Acetoacetyl-CoA) 5e-07 to 3e-05 M, Km(Acetoacetyl-CoA) 8e-06 ± 2e-06 M, concentration(NaCl) 0.04 M, kcat 7.4 ± 0.2 s^-1, concentration(Coenzyme A) 6e-05 M, concentration(unknown compound) 0.001 mg/ml
  Acetoacetyl-CoA + Coenzyme A => Acetyl-CoA; tissue liver; activated by NaCl; recombinant; pH 8.1, 25 °C; concentration(NaCl) 0.04 M, concentration(unknown compound) 0.001 mg/ml, concentration(Coenzyme A) 2e-05 to 0.0009 M, Km(Coenzyme A) 6.6e-05 ± 1.4e-05 M, concentration(Acetoacetyl-CoA) 1e-05 M, kcat 7 ± 1 s^-1
  Acetyl-CoA => Coenzyme A + Acetoacetyl-CoA; tissue liver; activated by KCl; recombinant; pH 7.4, 30 °C; concentration(Acetyl-CoA) 0.0001 to 0.002 M, concentration(unknown compound) 0.00333 mg/ml, kcat 3.5 ± 0.7 s^-1, Km(Acetyl-CoA) 0.000508 ± 0.000127 M, concentration(KCl) 0.04 M
Mycobacterium tuberculosis: acetyl-CoA C-acyltransferase (EC 2.3.1.16), fadA5 (I6XHI4). Source: A thiolase of Mycobacterium tuberculosis is required for virulence and production of androstenedione and androstadienedione from cholesterol (PMID 19822655).
  Acetoacetyl-CoA + Coenzyme A => Acetyl-CoA; cofactor Mg2+
Mycobacterium tuberculosis: acetyl-CoA C-acyltransferase (EC 2.3.1.16), fadA6 (I6XHJ3). Source: IpdAB, a virulence factor in Mycobacterium tuberculosis, is a cholesterol ring-cleaving hydrolase (PMID 29581275).
  Acetoacetyl-CoA + Coenzyme A => Acetyl-CoA; cofactor Mg2+; rate law Michaelis-Menten; recombinant; 25 °C; Km(Acetoacetyl-CoA) 0.0003 M, concentration(Mg2+) 0.01 M, kcat 4.8 s^-1, concentration(Acetoacetyl-CoA) 5e-05 to 0.0006 M, concentration(unknown compound) 1e-07 M, kcat/Km(Acetoacetyl-CoA) 1.6e+04 M^-1 s^-1, concentration(Coenzyme A) 0.0001 M
Rattus norvegicus: acetyl-CoA C-acyltransferase (EC 2.3.1.16).
  Coenzyme A + Acetoacetyl-CoA => Acetyl-CoA; recombinant; pH 8.2, 25 °C; Km(Acetoacetyl-CoA) 2.1e-05 ± 2e-06 M, concentration(Acetoacetyl-CoA) 3.3e-05 M, Vmax 0.0005 ± 1.667e-05 mol s^-1 g^-1, concentration(Coenzyme A) 9e-05 M
  Coenzyme A + Acetoacetyl-CoA => Acetyl-CoA; rate law Michaelis-Menten; pH 8, 37 °C; concentration(Acetoacetyl-CoA) 0 to 3.3e-05 M, concentration(Coenzyme A) 3e-05 M, Vmax 0.0025 to 0.002833 mol s^-1 g^-1, Km(Acetoacetyl-CoA) 9e-06 M
  Acetoacetyl-CoA + Coenzyme A => Acetyl-CoA; rate law Michaelis-Menten; pH 8, 37 °C; Km(Coenzyme A) 8e-06 M, Vmax 0.0025 to 0.002833 mol s^-1 g^-1, concentration(Acetoacetyl-CoA) 2.5e-05 M, concentration(Coenzyme A) 0 to 6e-05 M
  Acetyl-CoA => Coenzyme A + Acetoacetyl-CoA; rate law Michaelis-Menten; pH 8.8, 37 °C; concentration(Acetyl-CoA) 0 to 0.0015 M, Km(Acetyl-CoA) 3.5e-05 M, Vmax 8.333e-05 to 0.0001333 mol s^-1 g^-1
Rattus norvegicus: acetyl-CoA C-acyltransferase (EC 2.3.1.16), Acaa1b (P07871). Source: Comparison of the stability and substrate specificity of purified peroxisomal 3-oxoacyl-CoA thiolases A and B from rat liver (PMID 10064897).
  Coenzyme A + Acetoacetyl-CoA => Acetyl-CoA; tissue liver; rate law Michaelis-Menten; pH 8, 37 °C; Vmax 0.0004067 katal g^-1, concentration(Acetoacetyl-CoA) 1e-05 to 6e-05 M, Km(Acetoacetyl-CoA) 7e-06 M, concentration(Coenzyme A) 6e-05 M
  Coenzyme A + Acetoacetyl-CoA => Acetyl-CoA; tissue liver; rate law Michaelis-Menten; pH 8, 37 °C; Km(Coenzyme A) 8.1e-06 M, concentration(Acetoacetyl-CoA) 2.5e-05 M, concentration(Coenzyme A) 1e-05 to 6e-05 M
Rattus norvegicus: acetyl-CoA C-acyltransferase (EC 2.3.1.16), Scp2 (P11915). Source: Substrate specificities of 3-oxoacyl-CoA thiolase A and sterol carrier protein 2/3-oxoacyl-CoA thiolase purified from normal rat liver peroxisomes. Sterol carrier protein 2/3-oxoacyl-CoA thiolase is involved in the metabolism of 2-methyl-branched fatty acids and bile acid intermediates (PMID 9325339).
  Coenzyme A + Acetoacetyl-CoA => Acetyl-CoA; tissue liver; concentration(Coenzyme A) 6e-05 M, concentration(Acetoacetyl-CoA) 1e-05 to 6e-05 M, Vmax 2.167e-05 katal g^-1
Rattus norvegicus: acetyl-CoA C-acyltransferase (EC 2.3.1.16), Acaa2 (P13437). Source: The oxoacyl-coenzyme A thiolases of animal tissues (PMID 4721607).
  Acetoacetyl-CoA + Coenzyme A => Acetyl-CoA; tissue liver; rate law Michaelis-Menten; pH 8.1, 30 °C; concentration(Acetoacetyl-CoA) 0 to 1e-05 M, Vmax 6.667e-05 katal g^-1, Km(Acetoacetyl-CoA) 1e-05 M, concentration(Coenzyme A) 5e-05 M
  Coenzyme A + Acetoacetyl-CoA => Acetyl-CoA; tissue liver; rate law Michaelis-Menten; pH 8.1, 30 °C; Km(Coenzyme A) 1.8e-05 M, Vmax 6.667e-05 katal g^-1, concentration(Acetoacetyl-CoA) 1e-05 M, concentration(Coenzyme A) 0 to 5e-05 M
Rattus norvegicus: acetyl-CoA C-acyltransferase (EC 2.3.1.16), Acaa1a (P21775). Source: Substrate specificities of 3-oxoacyl-CoA thiolase A and sterol carrier protein 2/3-oxoacyl-CoA thiolase purified from normal rat liver peroxisomes. Sterol carrier protein 2/3-oxoacyl-CoA thiolase is involved in the metabolism of 2-methyl-branched fatty acids and bile acid intermediates (PMID 9325339).
  Acetoacetyl-CoA + Coenzyme A => Acetyl-CoA; tissue liver; rate law Michaelis-Menten; pH 8, 25 °C; concentration(Acetoacetyl-CoA) 1e-05 to 6e-05 M, concentration(Coenzyme A) 6e-05 M, Km(Acetoacetyl-CoA) 7.7e-06 M, Vmax 0.0004467 katal g^-1
  Acetoacetyl-CoA + Coenzyme A => Acetyl-CoA; tissue liver; rate law Michaelis-Menten; pH 8, 25 °C; concentration(Acetoacetyl-CoA) 2.5e-05 M, Km(Coenzyme A) 7.8e-06 M, concentration(Coenzyme A) 1e-05 to 6e-05 M
Rattus norvegicus: acetyl-CoA C-acetyltransferase (EC 2.3.1.9).
  Coenzyme A + Acetoacetyl-CoA => Acetyl-CoA; rate law Michaelis-Menten; pH 8, 37 °C; Km(Acetoacetyl-CoA) 1.6e-05 M, concentration(Acetoacetyl-CoA) 0 to 3.3e-05 M, concentration(Coenzyme A) 3e-05 M, Vmax 0.001933 mol s^-1 g^-1
  Coenzyme A + Acetoacetyl-CoA => Acetyl-CoA; rate law Michaelis-Menten; pH 8, 37 °C; concentration(Acetoacetyl-CoA) 2.5e-05 M, Vmax 0.001933 mol s^-1 g^-1, concentration(Coenzyme A) 0 to 6e-05 M, Km(Coenzyme A) 2e-05 M
  Acetyl-CoA => Coenzyme A + Acetoacetyl-CoA; rate law Michaelis-Menten; pH 8.8, 37 °C; concentration(Acetyl-CoA) 0 to 0.0015 M, Vmax 8e-05 mol s^-1 g^-1, Km(Acetyl-CoA) 8e-05 M
Rattus norvegicus: acetyl-CoA C-acetyltransferase (EC 2.3.1.9), Acat1 (P17764). Source: The oxoacyl-coenzyme A thiolases of animal tissues (PMID 4721607).
  Acetoacetyl-CoA + Coenzyme A => Acetyl-CoA; tissue liver; rate law Michaelis-Menten; pH 8.1, 30 °C; concentration(Coenzyme A) 5e-05 M, Km(Acetoacetyl-CoA) 7e-06 M, Vmax 0.00021 katal g^-1, concentration(Acetoacetyl-CoA) 2e-06 to 1e-05 M
  Coenzyme A + Acetoacetyl-CoA => Acetyl-CoA; tissue liver; rate law Michaelis-Menten; pH 8.1, 30 °C; concentration(Coenzyme A) 1e-05 to 0.0002 M, Vmax 0.00021 katal g^-1, Km(Coenzyme A) 2.1e-05 M, concentration(Acetoacetyl-CoA) 1e-05 M
  Coenzyme A + Acetoacetyl-CoA => Acetyl-CoA; tissue liver; activated by K+; rate law Michaelis-Menten; pH 8.1, 30 °C; concentration(Acetoacetyl-CoA) 1e-05 M, concentration(K+) 0.0002 to 0.1 M, concentration(Coenzyme A) 5e-05 M, Activation constant(K+) 0.001 M, Vmax 0.00021 katal g^-1
Rattus norvegicus: acetyl-CoA C-acetyltransferase (EC 2.3.1.9), Acat2 (Q5XI22). Source: The oxoacyl-coenzyme A thiolases of animal tissues (PMID 4721607).
  Acetoacetyl-CoA + Coenzyme A => Acetyl-CoA; tissue liver; rate law Michaelis-Menten; pH 8.1, 30 °C; concentration(Acetoacetyl-CoA) 5e-06 to 5e-05 M, Vmax 3e-05 katal g^-1, Km(Acetoacetyl-CoA) 5e-05 M, concentration(Coenzyme A) 5e-05 M
  Acetoacetyl-CoA + Coenzyme A => Acetyl-CoA; tissue liver; rate law Michaelis-Menten; pH 8.1, 30 °C; concentration(Acetoacetyl-CoA) 1e-05 M, concentration(Coenzyme A) 2e-06 to 1e-05 M, Vmax 3e-05 katal g^-1, Km(Coenzyme A) 3e-06 M
Rhizobium sp. (Cicer): acetyl-CoA C-acetyltransferase (EC 2.3.1.9).
  Acetyl-CoA => Coenzyme A + Acetoacetyl-CoA; rate law Michaelis-Menten; recombinant; pH 8.1, 30 °C; Km(Acetyl-CoA) 0.00106 ± 6e-05 M, Vmax 0.0005833 ± 8.333e-05 mol s^-1 g^-1, concentration(Acetyl-CoA) 0 to 0.002 M
  Acetyl-CoA => Coenzyme A + Acetoacetyl-CoA; rate law Michaelis-Menten; recombinant; pH 8.1, 30 °C; Km(Acetyl-CoA) 0.00023 ± 1e-05 M, concentration(Acetyl-CoA) 0 to 0.002 M, Vmax 0.0005833 ± 8.333e-05 mol s^-1 g^-1, concentration(N-Ethylmaleimide) 5e-05 M
Rhizobium sp. (Cicer): acetyl-CoA C-acetyltransferase (EC 2.3.1.9). Source: Acetyl Coenzyme A Acetyltransferase of Rhizobium sp. (Cicer) Strain CC 1192 (PMID 16535684).
  Acetoacetyl-CoA + Coenzyme A => Acetyl-CoA; rate law Ping Pong; recombinant; pH 7.8, 30 °C; Vmax 0.004933 ± 0.0004833 mol s^-1 g^-1, Km(Coenzyme A) 5.6e-05 ± 3e-06 M, concentration(Acetoacetyl-CoA) 3e-05 to 0.00011 M, concentration(Coenzyme A) 5e-05 to 0.000125 M, Km(Acetoacetyl-CoA) 4.2e-05 ± 4e-06 M
  Acetyl-CoA => Coenzyme A + Acetoacetyl-CoA; rate law Michaelis-Menten; recombinant; pH 8.1, 30 °C; concentration(Acetyl-CoA) 0 to 0.002 M, Vmax 0.0005833 ± 8.333e-05 mol s^-1 g^-1, Km(Acetyl-CoA) 0.00033 ± 2e-05 M
  Acetyl-CoA => Coenzyme A + Acetoacetyl-CoA; rate law Competitive product inhibition; recombinant; pH 8.1, 30 °C; concentration(Acetyl-CoA) 0.00015 to 0.0005 M, Ki(Coenzyme A) 1.1e-05 ± 1e-06 M, concentration(Coenzyme A) 0 to 3.2e-05 M
  Acetyl-CoA => Coenzyme A + Acetoacetyl-CoA; tissue bacteroid; rate law Michaelis-Menten; recombinant; pH 8.1, 30 °C; Km(Acetyl-CoA) 0.00038 ± 1e-05 M, concentration(Acetyl-CoA) 0 to 0.002 M
  Acetyl-CoA => Acetoacetyl-CoA + Coenzyme A; tissue bacteroid; rate law Competitive product inhibition; recombinant; pH 8.1, 30 °C; concentration(Coenzyme A) 0 to 3.2e-05 M, concentration(Acetyl-CoA) 0 to 0.0005 M, Ki(Coenzyme A) 6e-06 ± 4e-07 M
Streptomyces collinus: [acyl-carrier-protein] S-acetyltransferase (EC 2.3.1.38).
  Coenzyme A + Acetoacetyl-CoA => Acetyl-CoA; recombinant; pH 7.2, 30 °C; concentration(Acetoacetyl-CoA) 2e-05 M, concentration(Coenzyme A) 1e-06 to 5e-05 M, kcat 40.07 s^-1, concentration(unknown compound) 0.00024 mg/ml, Vmax 0.000835 mol s^-1 g^-1, Km(Coenzyme A) 1.09e-05 ± 1.8e-06 M
Streptomyces collinus: [acyl-carrier-protein] S-acetyltransferase (EC 2.3.1.38). Source: A Streptomyces collinus thiolase with novel acetyl-CoA:acyl carrier protein transacylase activity (PMID 11570897).
  Coenzyme A + Acetoacetyl-CoA => Acetyl-CoA; recombinant; pH 7.2, 30 °C; concentration(Acetoacetyl-CoA) 1e-06 to 5e-05 M, concentration(Coenzyme A) 2e-05 M, Km(Acetoacetyl-CoA) 9.8e-06 ± 8e-07 M, Vmax 0.000835 mol s^-1 g^-1, kcat 40.07 s^-1, concentration(unknown compound) 0.0002 mg/ml
  Coenzyme A + Acetoacetyl-CoA => Acetyl-CoA
  Coenzyme A + Acetoacetyl-CoA => Acetyl-CoA; recombinant; pH 7.2, 30 °C; concentration(Acetoacetyl-CoA) 2e-05 M, Km(Coenzyme A) 5.8e-06 ± 6e-07 M, kcat 36.17 s^-1, concentration(unknown compound) 0.0002 mg/ml, concentration(Coenzyme A) 1e-06 to 5e-05 M, Vmax 0.00073 mol s^-1 g^-1
  Coenzyme A + Acetoacetyl-CoA => Acetyl-CoA; recombinant; pH 7.2, 30 °C; Vmax 0.00073 mol s^-1 g^-1, concentration(unknown compound) 0.0002 mg/ml, concentration(Coenzyme A) 2e-05 M, concentration(Acetoacetyl-CoA) 1e-06 to 5e-05 M, Km(Acetoacetyl-CoA) 3.8e-06 ± 5e-07 M, kcat 36.17 s^-1
Sus scrofa: acetyl-CoA C-acetyltransferase (EC 2.3.1.9), LCTHIO (Q9TUF6). Source: An acyl-coenzyme A chain length dependent assay for 3-oxoacyl-coenzyme A thiolases employing acetyldithio-coenzyme A (PMID 2048733).
  Coenzyme A + Acetoacetyl-CoA => Acetyl-CoA; tissue heart; rate law Michaelis-Menten; pH 8.3, 25 °C; concentration(Acetoacetyl-CoA) 0 to 3.3e-05 M, concentration(Coenzyme A) 7e-05 M, Km(Acetoacetyl-CoA) 3.5e-06 ± 3e-07 M, Vmax 0.0001683 ± 3.333e-06 mol s^-1 g^-1
Thermus thermophilus: acetyl-CoA C-acetyltransferase (EC 2.3.1.9). Source: A thermostable beta-ketothiolase of polyhydroxyalkanoates (PHAs) in Thermus thermophilus: purification and biochemical properties (PMID 15786714).
  Acetyl-CoA => Acetoacetyl-CoA + Coenzyme A; rate law Michaelis-Menten; pH 8, 65 °C; Km(Acetyl-CoA) 0.00025 M, concentration(Acetyl-CoA) 0 to 0.002 M
  Acetoacetyl-CoA + Coenzyme A => Acetyl-CoA; rate law Ping Pong; pH 8.1, 65 °C; Km(Coenzyme A) 1.1e-05 M, concentration(Acetoacetyl-CoA) 0 to 8e-05 M, concentration(Coenzyme A) 5e-06 to 7e-05 M, specific enz. activity 6e-06 katal l^-1
  Coenzyme A + Acetoacetyl-CoA => Acetyl-CoA; rate law Ping Pong; pH 8.1, 65 °C; specific enz. activity 6e-06 katal l^-1, concentration(Acetoacetyl-CoA) 5e-06 to 7e-05 M, concentration(Coenzyme A) 0 to 4e-05 M, Km(Acetoacetyl-CoA) 2.5e-05 M
Zoogloea ramigera: acetyl-CoA C-acetyltransferase (EC 2.3.1.9).
  Acetoacetyl-CoA + Coenzyme A => Acetyl-CoA; recombinant; pH 8.1; Km(Acetoacetyl-CoA) 2.4e-05 M, kcat/Km(Acetoacetyl-CoA) 2e+07 M^-1 s^-1, kcat 465 s^-1, Vmax 0.0107 mol s^-1 g^-1
  Acetyl-CoA => Acetoacetyl-CoA + Coenzyme A; recombinant; Km(Acetyl-CoA) 0.00033 M, specific enz. activity 2.667e-06 mol s^-1 g^-1